# SFRS protein kinase 3 (gene SRPK3, UniProt Q9UPE1, HMDBP09470); also called SubName: cDNA FLJ58116, highly similar to Homo sapiens serine/threonine kinase 23 (STK23), mRNA

Organism: Homo sapiens
Type: enzyme
EC: 2.7.11.1
General function: Involved in protein kinase activity
Domains: Pkinase (PF00069)

## Associated metabolites
Adenosine triphosphate; ADP

## Gene Ontology
Function: protein serine/threonine kinase activity; protein kinase activity; binding; atp binding; adenyl ribonucleotide binding; adenyl nucleotide binding; purine nucleoside binding; nucleoside binding; kinase activity; transferase activity, transferring phosphorus-containing groups; transferase activity; catalytic activity
Process: cellular metabolic process; phosphorus metabolic process; phosphate metabolic process; phosphorylation; metabolic process; protein amino acid phosphorylation

## References
PMID 15489334